CKA2 (SGD:S000005587)
Organism: Saccharomyces cerevisiae S288C
Type: Gene Ontology causal activity model

Annotated activities:
- CKA2 acts in regulation of transcription by RNA polymerase III [direct assay: PMID 11551505]
- CKA2 acts in donor selection [genetic interaction: PMID 22496671]
- CKA2 acts in regulation of transcription by RNA polymerase I [direct assay: PMID 11551505]
- CKA2 acts in DNA damage response [direct assay: PMID 11551505]
- CKA2 has protein serine/threonine kinase activity [direct assay: PMID 8226802]
Other statements:
- CKA2 (part of UTP-C complex) [direct assay: PMID 17515605]
- CKA2 (part of protein kinase CK2 complex) [direct assay: PMID 8135547]